Organism: Salinibacter ruber (strain DSM 13855 / M31)

Sub-pathway: indole and pyruvate from L-tryptophan
Step 1 of 1: Tryptophanase, gene tnaA (SRU_1708), UniProt Q2S1V4, EC 4.1.99.1
  L-tryptophan + H2O = indole + pyruvate + NH4(+) [RHEA:19553]
  Cofactors: pyridoxal 5'-phosphate
  Evidence for the pathway: by sequence model

Pathway: L-tryptophan degradation via pyruvate pathway (amino-acid degradation) in Salinibacter ruber (strain DSM 13855 / M31).
